Curated chemical-gene interactions, Comparative Toxicogenomics Database
Organism: Rattus norvegicus

The compound deficiency results in decreased expression of protein:
- Actb, Apmap, Ces1f, Etfb, Fdps, Gsta1, Gsta2, Gsta3, Gsta4, Gstp1, Hsp90aa1, Hspa5, Hspa8, Iah1, Ifi47, Pc, Pdia3, Pon3, Ppia, Qprt, Tf (PMID 26795019)

The compound deficiency results in increased expression of protein:
- Aass, Agxt2, Akr1d1, Aldh1l1, Arg1, Ca3, Cps1, Dmgdh, Ethe1, Got1, Lep, Nit1, Ogdh, Pah, Sardh, Sult1a1, Tpmt (PMID 26795019)
- Tshb (PMID 18178547)

The compound deficiency affects the expression of mRNA:
- Aqp1, Slc22a3, Slc5a5 (PMID 21623536)

Interactions in context:
- [hexabromocyclododecane co-treated with the compound deficiency] results in decreased expression of ALDH1L2 protein (PMID 26795019)
- [hexabromocyclododecane co-treated with the compound deficiency] results in decreased expression of BHMT protein (PMID 26795019)
- hexabromocyclododecane inhibits the reaction [the compound deficiency results in increased expression of DMGDH protein] (PMID 26795019)
- [hexabromocyclododecane co-treated with the compound deficiency] results in decreased expression of ENO1 protein (PMID 26795019)
- the compound results in decreased activity of [SCNN1A protein binds to SCNN1B protein binds to SCNN1G protein] (PMID 16027156)
- etoxazole inhibits the reaction [SLC5A5 protein results in increased uptake of the compound] (PMID 32065294)
- mepanipyrim inhibits the reaction [SLC5A5 protein results in increased uptake of the compound] (PMID 32065294)
- methoxyfenozide inhibits the reaction [SLC5A5 protein results in increased uptake of the compound] (PMID 32065294)
- Niclosamide inhibits the reaction [SLC5A5 protein results in increased uptake of the compound] (PMID 32065294)
- oxyfluorofen inhibits the reaction [SLC5A5 protein results in increased uptake of the compound] (PMID 32065294)
- perfluorohexanesulfonic acid inhibits the reaction [SLC5A5 protein results in increased uptake of the compound] (PMID 32065294)
- perfluorooctane sulfonic acid inhibits the reaction [SLC5A5 protein results in increased uptake of the compound] (PMID 32065294)
- SLC5A5 protein results in increased uptake of the compound (PMID 32065294)
- triclocarban inhibits the reaction [SLC5A5 protein results in increased uptake of the compound] (PMID 32065294)

Effects on cell and tissue processes:
- etoxazole inhibits the reaction [[SLC5A5 protein results in increased positive regulation of iodide transport] which results in increased uptake of the compound], in Thyroid Gland, Thyroid Epithelial Cells, Cell Line (PMID 32065294)
- mepanipyrim inhibits the reaction [[SLC5A5 protein results in increased positive regulation of iodide transport] which results in increased uptake of the compound], in Thyroid Gland, Thyroid Epithelial Cells, Cell Line (PMID 32065294)
- methoxyfenozide inhibits the reaction [[SLC5A5 protein results in increased positive regulation of iodide transport] which results in increased uptake of the compound], in Thyroid Gland, Thyroid Epithelial Cells, Cell Line (PMID 32065294)
- Niclosamide inhibits the reaction [[SLC5A5 protein results in increased positive regulation of iodide transport] which results in increased uptake of the compound], in Thyroid Gland, Thyroid Epithelial Cells, Cell Line (PMID 32065294)
- oxyfluorofen inhibits the reaction [[SLC5A5 protein results in increased positive regulation of iodide transport] which results in increased uptake of the compound], in Thyroid Gland, Thyroid Epithelial Cells, Cell Line (PMID 32065294)
- perfluorohexanesulfonic acid inhibits the reaction [[SLC5A5 protein results in increased positive regulation of iodide transport] which results in increased uptake of the compound], in Thyroid Gland, Thyroid Epithelial Cells, Cell Line (PMID 32065294)
- perfluorooctane sulfonic acid inhibits the reaction [[SLC5A5 protein results in increased positive regulation of iodide transport] which results in increased uptake of the compound], in Thyroid Gland, Thyroid Epithelial Cells, Cell Line (PMID 32065294)
- [SLC5A5 protein results in increased positive regulation of iodide transport] which results in increased uptake of the compound, in Thyroid Gland, Thyroid Epithelial Cells, Cell Line (PMID 32065294)
- triclocarban inhibits the reaction [[SLC5A5 protein results in increased positive regulation of iodide transport] which results in increased uptake of the compound], in Thyroid Gland, Thyroid Epithelial Cells, Cell Line (PMID 32065294)
- the compound deficiency affects thyroid hormone generation, in Plasma (PMID 26795019)
- [the compound deficiency affects thyroid hormone generation] which results in decreased abundance of Triiodothyronine, in Plasma (PMID 26795019)

Compound: Iodides (MeSH D007454)
